NFKB: At the Borders of Autoimmunity and Inflammation
NF-κB: At the Borders of Autoimmunity and Inflammation. Laura Barnabei, et al. Front Immunol. 2021;12:716469. PMC8381650, F5

NF-κB, a key player in central and peripheral immune tolerance. (A) Central tolerance: The thymic stroma is crucial for the growth, differentiation, positive and negative selection of the T-cell receptor repertoire. The thymic stromal compartment is composed of epithelium, fibroblasts, endothelium, macrophages and dendritic cells, each of which has a distinct role in T-cell development. Single-positive (SP) thymocytes after positive selection have to migrate into medulla to undergo negative selection and further maturation, given the critical role of mTECs in presenting tissue-restricted antigens (TRAs). The thymic medulla is indeed the main site for both negative selection of autoreactive thymocytes and positive selection of Tregs, two important central tolerance mechanisms. (1) First, the classical and alternative pathway of NF-κB activation contributes to the survival of immature cells during the negative selection and thereafter. (2) Second, the alternative NF-κB pathway regulates AIRE/TRAs expression and is involved in mTEC development, homeostasis and function. Bcl3 and RelB also regulate mTEC development at the DNA level. The deubiquitinase CylD is implicated in mTEC differentiation (3). Third, NF-κB also regulates the expression of chemokines (CCL19, CCL21, CCR7) implicated in cortex to medulla migration of DP thymocytes and to secondary lymphocytes organs and tissues. (4) Fourth, the NF-kB pathway has also been shown to influence thymic or natural Treg (nTreg) cells development and function. These cells recognize self-antigens and play an important role in the maintenance of immunological self-tolerance. Forkhead Box P3 (FOXP3) is the main transcription factor for the differentiation of these cells. NF-κB is important for the maintenance and functions of nTregs and the expression of FOXP3. (5) Fifth, in B cells, NF-κB participates in clonal deletion of autoreactive B lymphocytes and receptor editing, a protective mechanism of ongoing gene rearrangement that generates a new receptor with an innocuous specificity that prevents cell death by apoptosis. If the BCR recognizes sel-antigen, it is down regulated under the control of IRF4, a target gene of NF-κB. (B) Peripheral tolerance: Peripheral tolerance takes place in the periphery and its purpose is to ensure that T cells and B cells that escape from the thymus cannot give rise to autoimmunity. NF-κB signaling is essential for the development and maintenance of secondary and tertiary lymphoids organs. In B cells, peripheral tolerance uses two different mechanisms: (1) Anergy, which is characterized by desensitization of BCR signalling and its uncoupling from the NF-κB pathway, resulting in a failure of antigen presentation and antibody production. (2) NF-κB is essential for the survival of developing B cells in the spleen. Bcl2 is involved in the survival of transitional B cells. The classical and alternative pathways pathway of NF-κB activation are involved in B cells maturation. In T cells, peripheral tolerance uses four different mechanisms: (1) Inactivation of effector T cells by clonal deletion. Programmed cell death (apoptosis) is an essential mechanism leading to clonal deletion of T cells with high affinity for self-antigens. NF-κB plays a pro-apoptotic role in negative selection. (2) T-cells ignore certain self-antigens because they are located in immune-privileged sites or because they have low immunogenicity (low levels of expression or low binding affinity). (3) Conversion of T cells in Tregs. Non canonical NF-κB activation is important for the maintenance of these cells in vivo via its effect on mTEC development and canonical NF-κB plays is involved in Foxp3 expression which is fundamental for the function of Tregs. Components of the TCR-mediated NF-κB pathway such as TAK1, IKK, CARMA1 and Bcl10 are also involved in Tregs development. Ubiquitination is fundamental for Tregs functions. (4) Induction of anergy. Anergy is a tolerance mechanism in which lymphocytes are intrinsically functionally inactive. NF-κB is inactive in these unresponsive lymphocytes. NF-κB also controls DCs maturation.

Text mining of the figure suggests these Homo sapiens genes: FOXP3, AIRE, IRF4, CCL21, FAS, BCL2
